Deposition of energy leading to learning and memory impairment
Homo sapiens pathway, WikiPathways WP5716
Classified as: brain disease pathway

Molecular Adverse Outcome Pathway for AOP 483, "Deposition of Energy Leading to Learning and Memory Impairment". Key Event nodes and the relationships between them are from AOP-Wiki RDF 97191db (2026-08-01); the green pathway nodes are the molecular pathways mapped to each Key Event and approved in the molAOP Builder (snapshot 2026-08-13).

Interactions:
- KE1686: Deposition of Energy leads to KE1392: Increase, Oxidative Stress
- KE1686: Deposition of Energy leads to KE1635: Increase, DNA strand breaks
- KE1686: Deposition of Energy leads to KE1492: Tissue resident cell activation
- KE1686: Deposition of Energy leads to KE2098: Increase, Abnormal Neural Remodeling
- KE1686: Deposition of Energy leads to KE341: Impairment, Learning and memory
- KE1392: Increase, Oxidative Stress -- [Oxidative damage response]
- KE1392: Increase, Oxidative Stress -- [Oxidative stress response]
- KE1392: Increase, Oxidative Stress -- [Molecular pathway for oxidative stress]
- KE1392: Increase, Oxidative Stress leads to KE1635: Increase, DNA strand breaks
- KE1392: Increase, Oxidative Stress leads to KE1492: Tissue resident cell activation
- KE1392: Increase, Oxidative Stress leads to KE2244: Altered Stress Response Signaling
- KE1635: Increase, DNA strand breaks -- [DNA IR-double strand breaks and cellular response via ATM]
- KE1635: Increase, DNA strand breaks -- [Genes and complexes involved in the DNA repair pathways]
- KE1635: Increase, DNA strand breaks leads to KE2244: Altered Stress Response Signaling
- KE1635: Increase, DNA strand breaks leads to KE2098: Increase, Abnormal Neural Remodeling
- KE2244: Altered Stress Response Signaling leads to KE2098: Increase, Abnormal Neural Remodeling
- KE2098: Increase, Abnormal Neural Remodeling -- [Complement system in neuronal development and plasticity]
- KE2098: Increase, Abnormal Neural Remodeling leads to KE341: Impairment, Learning and memory
- KE1492: Tissue resident cell activation leads to KE2097: Increase, Pro-Inflammatory Mediators
- KE2097: Increase, Pro-Inflammatory Mediators -- [Overview of proinflammatory and profibrotic mediators]
- KE2097: Increase, Pro-Inflammatory Mediators leads to KE2098: Increase, Abnormal Neural Remodeling
- KE2097: Increase, Pro-Inflammatory Mediators leads to KE341: Impairment, Learning and memory

Linked pathways: Oxidative damage response; Molecular pathway for oxidative stress; DNA IR-double strand breaks and cellular response via ATM; Complement system in neuronal development and plasticity; Genes and complexes involved in the DNA repair pathways; Oxidative stress response; Overview of proinflammatory and profibrotic mediators
Notes on components:
- [Oxidative damage response]: molAOP Builder mapping: high confidence, responsive connection; assessment relationship=responsive, basis=known, specificity=includes, coverage=minor; approved 2026-07-29T16:47:55.081287
- [Molecular pathway for oxidative stress]: molAOP Builder mapping: high confidence, other connection; assessment relationship=None, basis=None, specificity=None, coverage=None; approved 2026-03-03T08:48:52.213466
- [DNA IR-double strand breaks and cellular response via ATM]: molAOP Builder mapping: high confidence, responsive connection; assessment relationship=responsive, basis=known, specificity=includes, coverage=keysteps; approved 2026-08-10T08:19:20.121306
- [Complement system in neuronal development and plasticity]: molAOP Builder mapping: medium confidence, causative connection; assessment relationship=causative, basis=likely, specificity=includes, coverage=minor; approved 2026-08-10T10:12:52.743382
- [Genes and complexes involved in the DNA repair pathways]: molAOP Builder mapping: high confidence, responsive connection; assessment relationship=responsive, basis=known, specificity=includes, coverage=keysteps; approved 2026-08-10T08:18:13.240214
- [Oxidative stress response]: molAOP Builder mapping: high confidence, responsive connection; assessment relationship=None, basis=None, specificity=None, coverage=None; approved 2026-03-03T11:59:04.831564
- [Overview of proinflammatory and profibrotic mediators]: molAOP Builder mapping: high confidence, causative connection; assessment relationship=causative, basis=known, specificity=specific, coverage=keysteps; approved 2026-08-10T10:13:29.017146
References:
- Martens M et al. (2022) Providing Adverse Outcome Pathways from the AOP-Wiki in a Semantic Web Format to Increase Usability and Accessibility of the Content Appl In Vitro Toxicol. PMID 35388368
- Martens M et al. (2018) Introducing WikiPathways as a Data-Source to Support Adverse Outcome Pathways for Regulatory Risk Assessment of Chemicals and Nanomaterials Front Genet. PMID 30622555